microRNA: hsa-miR-372-5p
Species: Mus musculus
Database: miRTarBase
Content: experimentally tested microRNA to target interactions; genes are those of the organism named

Weak evidence from HITS-CLIP聽, PMID 24038734 (1):
- Dhodh (dihydroorotate dehydrogenase)
